Reaction: H2O + SpoIIAA-phosphorylated <-> Phosphate + SpoIIAA (SABIO-RK)
MetaNetX Reaction: MNXR132192

Bacillus subtilis: phosphoprotein phosphatase (EC 3.1.3.16).
  SpoIIAA-phosphorylated + H2O => Phosphate + SpoIIAA; recombinant; pH 7.5, 30 °C; concentration(unknown compound) 2e-09 to 6e-08 M, kcat 0.06 to 0.07 s^-1, concentration(SpoIIAA-phosphorylated) 5e-06 to 1.5e-05 M